Isopyridoxal (cpd03604) in ModelSEED biochemistry

formula C8H9NO3, charge 0, mass 167.0; SMILES Cc1ncc(C=O)c(CO)c1O; InChIKey GNKXHPULSPWUAK-UHFFFAOYSA-N

Synonyms: 5-hydroxy-4-(hydroxymethyl)-6-methylpyridine-3-carbaldehyde

KEGG C06051; MetaCyc CPD-383; ChEBI 17889

Formed in:
- O2 + Pyridoxol => H2O2 + Isopyridoxal (rxn01397, EC 1.1.99.9)
- Pyridoxol + A <=> Isopyridoxal + AH2 (rxn07187, EC 1.1.99.9)
- Pyridoxol + Acceptor <=> Isopyridoxal + Donor-H2 (rxn20641, EC 1.1.99.9)
- Pyridoxol + Sulfur-Acceptors <=> 2 H+ + Isopyridoxal + Donor-H2 (rxn48914)
Consumed in:
- Isopyridoxal + A <=> 5-Pyridoxolactone + AH2 (rxn06851)
- H2O + NAD + Isopyridoxal => NADH + 2 H+ + 5-Pyridoxate (rxn43845, EC 1.2.1.M12)
- NAD + Isopyridoxal <=> NADH + H+ + 5-Pyridoxolactone (rxn45908, EC 1.1.1.M46)